3-Oxostearoyl-[acp] (cpd14938) in ModelSEED biochemistry

formula C29H54N2O9PRS, charge -2, mass 314.0; SMILES *[NH2+][C@@H](COP(=O)([O-])OCC(C)(C)[C@@H](O)C(=O)NCCC(=O)NCCSC(=O)CC(=O)CCCCCCCCCCCCCCC)C(*)=O

Synonyms: 3-Ketostearoyl-[acp]; 3-Oxooctadecanoyl-[acp]; 3-Oxooctadecanoyl-[acyl-carrier protein]; 3-oxo-stearoyl-ACPs; 3-oxooctadecanoyl-[ACP]; 3-oxooctadecanoyl-acp; O-(S-3-oxooctadecanoylpantetheine-4'-phosphoryl)-L-serine residue; O-(S-3-oxooctadecanoylpantetheine-4'-phosphoryl)-L-serine(1-) residue

KEGG C16219; MetaCyc 3-oxo-stearoyl-ACPs; ChEBI 78487; BiGG 3ooctdACP

Formed in:
- H+ + hexadecanoyl-acp + Malonyl-acyl-carrierprotein- <=> CO2 + ACP + 3-Oxostearoyl-[acp] (rxn07576, EC 2.3.1.-, 2.3.1.179)
- H+ + Malonyl-acyl-carrierprotein- + Palmitoyl-ACP <=> CO2 + ACP + 3-Oxostearoyl-[acp] (rxn13851)
- 2 H+ + Malonyl-CoA + Palmitoyl-ACP <=> CoA + CO2 + 3-Oxostearoyl-[acp] (rxn25716, EC 2.3.1.41)
- NADP + R-3-hydroxystearoyl-ACPs <=> NADPH + H+ + 3-Oxostearoyl-[acp] (rxn25718, EC 1.1.1.100)
- Palmitoyl-CoA + Malonyl-acyl-carrierprotein- <=> CoA + CO2 + 3-Oxostearoyl-[acp] (rxn51765)
Consumed in:
- NADPH + H+ + 3-Oxostearoyl-[acp] <=> NADP + 3-Hydroxystearoyl-[acp] (rxn07577, EC 1.1.1.100)
- NADPH + H+ + 3-Oxostearoyl-[acp] <=> NADP + (3R)-3-Hydroxyoctadecanoyl-[acyl-carrier protein] (rxn13844)
- NADPH + 3-Oxostearoyl-[acp] <=> NADP + R-3-Hydroxyoctadecanoyl-acyl-carrierprotein- (rxn34699)
- NADPH + H+ + 3-Oxostearoyl-[acp] <=> NADP + (3R)-hydroxyoctadecanoyl-[ACP] (rxn51459)